7-cyano-7-deazaguanine biosynthesis in Bacillus licheniformis (strain ATCC 14580 / DSM 13 / JCM 2505 / CCUG 7422 / NBRC 12200 / NCIMB 9375 / NCTC 10341 / NRRL NRS-1264 / Gibson 46)

Class: Purine metabolism

Member: 7-cyano-7-deazaguanine synthase, gene queC (BLi01527), UniProt Q65KI6, EC 6.3.4.20
  7-carboxy-7-carbaguanine + NH4(+) + 2 ATP => 7-cyano-7-carbaguanine + 2 AMP + 2 diphosphate + 2 H(+) [RHEA:27982]
  7-carboxy-7-carbaguanine + ATP + H(+) => 7-carboxyadenylyl-7-carbaguanine + diphosphate [RHEA:85175]
  7-carboxyadenylyl-7-carbaguanine + NH4(+) => 7-amido-7-carbaguanine + AMP + 2 H(+) [RHEA:85179]
  7-amido-7-carbaguanine + ATP => 7-iminomethyladenylyl-7-carbaguanine + diphosphate [RHEA:85183]
  7-iminomethyladenylyl-7-carbaguanine => 7-cyano-7-carbaguanine + AMP + H(+) [RHEA:85187]
  Cofactors: Zn(2+)
  Function: Catalyzes the ATP-dependent conversion of 7-carboxy-7-deazaguanine (CDG) to 7-cyano-7-deazaguanine (preQ(0)).
  Evidence for the pathway: by sequence model
